APOE
Organism: Homo sapiens
Modification: dephosphorylation
Protein name: Apolipoprotein E

Substrates and sites (the sources may list a subunit or partner of the modifying enzyme):
MAPT: Ser235 [HPRD; PMID 9512010]; Ser396 [HPRD; PMID 9512010]